# propionate kinase
EC 2.7.2.15
Class: Transferases > Transferring phosphorus-containing groups > Phosphotransferases with a carboxy group as acceptor
Systematic name: ATP:propanoate phosphotransferase
Also called: PduW; TdcD; propionate/acetate kinase

[Reaction]
  ATP + propanoate = ADP + propanoyl phosphate

[Reactions in KEGG]
  ATP + Propanoate <=> ADP + Propanoyl phosphate (R01353)
  ATP + Acetate <=> ADP + Acetyl phosphate (R00315)

[Substrates]
  ATP; propanoate

[Products]
  ADP; propanoyl phosphate

[Pathways]
  Propanoate metabolism (map00640)
  Metabolic pathways (map01100)

[Comment]
  Requires Mg2+. Acetate can also act as a substrate. Involved in the anaerobic degradation of L-threonine in bacteria [1]. Both this enzyme and EC 2.7.2.1, acetate kinase, play important roles in the production of propanoate [1].

[Orthologs]
  propionate kinase (pduW, K19697)
  propionate kinase (tdcD, K00932): E. coli tdcD

[History]
  EC 2.7.2.15 created 2005

[References]
  Hesslinger C et al. Novel keto acid formate-lyase and propionate kinase enzymes are components of an anaerobic pathway in Escherichia coli that degrades L-threonine to propionate. Mol Microbiol 27:477-92 (1998) PMID:9484901
  Palacios S et al. Propionyl coenzyme A is a common intermediate in the 1,2-propanediol and propionate catabolic pathways needed for expression of the prpBCDE operon during growth of Salmonella enterica on 1,2-propanediol. J Bacteriol 185:2802-10 (2003) PMID:12700259
  Wei Y and Miller CG. Characterization of a group of anaerobically induced, fnr-dependent genes of Salmonella typhimurium. J Bacteriol 181:6092-7 (1999) PMID:10498722
  Ingram-Smith C et al. Characterization of the acetate binding pocket in the Methanosarcina thermophila acetate kinase. J Bacteriol 187:2386-94 (2005) PMID:15774882
  Simanshu DK and Murthy MR. Cloning, expression, purification, crystallization and preliminary X-ray diffraction analysis of propionate kinase (TdcD) from Salmonella typhimurium. Acta Crystallogr Sect F Struct Biol Cryst Commun 61:52-5 (2005) PMID:16508089
  Simanshu DK et al. Crystal structures of ADP and AMPPNP-bound propionate kinase (TdcD) from Salmonella typhimurium: comparison with members of acetate and sugar kinase/heat shock cognate 70/actin superfamily. J Mol Biol 352:876-92 (2005) PMID:16139298
